SynGO synapse annotation of Rps27a
GO-CAM causal activity model. Organism: Mus musculus.
Rationale: 18/5/2018 Pim rule: NAS_CPLX_1 rationale: Ribosomes are present in the axonal compartment (Fig.1, RL22 used as marker protein using the RiboTag mouse line; electron and fluorescence microscopy) and protein translation is shown to occur in this compartment (PMID:27321671). RS27A is a generally accepted constituent of the ribosome. No functions of RS27A are known independent from the ribosomal complex. Inference to term "translation (GO:0006412)" occurs_in "presynapse (GO:0098793)" is trivial. C_ref CC: SynGO ID #1681 ("presynaptic ribosome") P_inf CC: SynGO ID #3212 P_inf CC additional: - Biesemann et al.(2014), PMID:24413018, TableS1, prep:synapse - Boyken et al.(2013), PMID:23622064, TableS1, prep:sv - Takamori et al.(2006), PMID:17110340, TableS1, prep:sv - Distler et al.(2014), PMID:25211037, Table S1, prep:synapse Complex membership: RS27A protein is a fixed member of the 40S ribosomal subunit complex. - Shown in crystal structure (PMID:28138070, see Fig.1, name: es31) - GO annotations to "structural constituent of ribosome (GO:0003735)" (ISO and IEA). Experimental description: "In-depth protein profiling of the postsynaptic density from mouse hippocampus using data-independent acquisition proteomics."

Annotated activities:
1. activity of Rps27a [PMID 25211037]
   part of: translation at presynapse [PMID 25211037]

Gene products: Rps27a